24-Methylenecholesterol + NADPH + H+ <=> Campesterol + NADP+
KEGG reaction R07493

Equation:
24-Methylenecholesterol + NADPH + H+ <=> Campesterol + NADP+

Compounds:
- NADPH (C00005, C21H30N7O17P3)
- NADP+ (C00006, C21H29N7O17P3)
- H+ (C00080, H)
- Campesterol (C01789, C28H48O)
- 24-Methylenecholesterol (C15781, C28H46O)

Substrate-product pairs:
- NADPH / NADP+ (RC00001)
- Campesterol / 24-Methylenecholesterol (RC02419)

Pathways:
- Steroid biosynthesis (map00100)
- Metabolic pathways (map01100)
- Biosynthesis of secondary metabolites (map01110)

Modules:
- Phytosterol biosynthesis, squalene 2,3-epoxide => campesterol/sitosterol (M00917)

Enzymes:
- (EC 1.3.1.-)

Orthologs:
- Delta24-sterol reductase (DHCR24, DWF1, K09828): human DHCR24; Arabidopsis DWF1
